Organism: Homo sapiens
Assembly: Heterodimer

Components:
1. SMARCA5 (SWI/SNF-related matrix-associated actin-dependent regulator of chromatin subfamily A member 5, UniProt O60264), 1 copy
2. CECR2 (Chromatin remodeling regulator CECR2, UniProt Q9BXF3), 1 copy

Disease: Cat-eye syndrome [MONDO:0007276]: characterized clinically by the combination of coloboma of the iris and anal atresia with fistula, downslanting palpebral fissures, preauricular tags and/or pits, frequent occurrence of heart and renal malformations, and normal or near-normal mental development. A small supernumerary chromosome (smaller than chromosome 21) is present, frequently has two centromeres, is bisatellited, and represents an inv dup(22)(q11). A duplication of CECR2 can be found in this condition.; Isolated anencephaly/exencephaly [MONDO:0008791]: an extreme form of neural tube defect, which has been associated with variation in several genes. Believed to be of autosomal recessive inheritance.
EC: 3.6.4.-
Rhea reactions: RHEA:13065
Evidence: biological system reconstruction evidence based on paralogy evidence used in manual assertion (ECO:0005546)
References: PMID 15640247, PMID 28801535

Complex: CERF chromatin remodelling complex, SMARCA5 variant
Complex Portal accession: CPX-25738
Also called: CECR2-containing-remodeling factor complex; CECR2:SNF2H complex; Cat eye syndrome critical region protein 2:SMARCA5 complex; CECR2:WCRF135 complex

Chromatin remodelling complex which plays a role in neural tube closure and reproduction. CERF complex facilitates the perturbation of chromatin structure in an ATP-dependent manner.

Gene Ontology: CERF complex (GO:0090537); chromatin remodeling (GO:0006338); ATPase-dependent chromatin remodeler activity (GO:0140658)